A lipid-related gene of Saccharomyces cerevisiae S288c (LIPID MAPS Proteome Database).

EC Number: 3.2.1.10
KEGG pathways: Galactose metabolism; Metabolic pathways; Starch and sucrose metabolism
BioCyc pathways: glycogen degradation
Reactome pathways: Amino acid transport across the plasma membrane; SLC-mediated transmembrane transport; Transmembrane transport of small molecules; Transport of inorganic cations/anions and amino acids/oligopeptides
GO function: cation binding (IEA); oligo-1,6-glucosidase activity (IDA); sucrose alpha-glucosidase activity (IDA)
GO process: disaccharide catabolic process (IGI); maltose metabolic process (IEA)
Domains: Glycoside hydrolase superfamily; Glycoside hydrolase, catalytic domain; Glycoside hydrolase, family 13; Glycosyl hydrolase, family 13, all-beta; Glycosyl hydrolase, family 13, catalytic domain; Glycosyl hydrolase, family 13, subfamily, catalytic domain

The entry described above is IMA2, oligo-1,6-glucosidase IMA2 (Saccharomyces cerevisiae S288c).